GTP = cyclic pyranopterin phosphate + diphosphate
Rhea reaction RHEA:26377

Left side:
- GTP [GTP(4−)]: CHEBI:37565; formula C10H12N5O14P3, charge -4; SMILES Nc1nc2c(ncn2[C@@H]2O[C@H](COP(=O)([O-])OP(=O)([O-])OP(=O)([O-])[O-])[C@@H](O)[C@H]2O)c(=O)[nH]1
Right side:
- cyclic pyranopterin phosphate [precursor Z(1−)]: CHEBI:59648; formula C10H11N5O7P, charge -1; SMILES Nc1nc2c(c(=O)[nH]1)NC1C(=O)C3OP(=O)([O-])OCC3OC1N2
- diphosphate [diphosphate(3−)]: CHEBI:33019; formula HO7P2, charge -3; SMILES O=P([O-])([O-])OP(=O)([O-])O
Reaction SMILES (left to right): NC1=NC2=C(N=CN2[C@@H]2O[C@H](COP(=O)([O-])OP(=O)([O-])OP(=O)([O-])[O-])[C@@H](O)[C@H]2O)C(=O)N1>>NC1=NC2=C(NC3C(=O)C4OP(=O)([O-])OCC4OC3N2)C(=O)N1.O=P([O-])([O-])OP(=O)([O-])O
Status: approved, chemically balanced.
Cross-references: MetaCyc RXN-8340

Literature: PMID:14761975, PMID:7836363, PMID:9692897, PMID:15317939
